EC 2.5.1.59: protein geranylgeranyltransferase type I (BRENDA) (part 1 of 4)
Reaction: geranylgeranyl diphosphate + protein-cysteine = S-geranylgeranyl-protein + diphosphate
Class: Transferases > Transferring alkyl or aryl groups, other than methyl groups > Transferring alkyl or aryl groups, other than methyl groups (only sub-subclass identified to date)
Synonyms: CAAX geranylgeranyltransferase, CaGGTase-I, geranylgeranyl protein transferase type I, geranylgeranyltransferase I, geranylgeranyltransferase type I, geranylgeranyltransferase-1, geranylgeranyltransferase-I, geranylgeranyltransferaseI, GGT I, GGTase, GGTase I, GGTase-I, GGTaseI, mammalian GGTase-I, PGGT, PGGT I, PGGT-I, PGGTase-I, PGGTaseI, protein geranylgeranyltransferase, protein geranylgeranyltransferase I, protein geranylgeranyltransferase type I, protein geranylgeranyltransferase type-I, protein geranylgeranyltransferase-I, type I protein geranylgeranyltransferase

Casey, P.J.; Seabra, M.C. Protein prenyltransferases (1996), J. Biol. Chem., 271, 5289-5292.
Organisms: Saccharomyces cerevisiae
Reaction and mechanism: geranylgeranyl diphosphate + protein-cysteine = S-geranylgeranyl-protein + diphosphate (catalyses the formation of a thioether linkage between the C-1 atom of the geranylgeranyl group and a cysteine residue fourth from the C-terminus of the protein, these protein acceptors have the C-terminal sequence CA1A2X, where the terminal residue, X, is preferably leucine, but serine, methionine, alanine or glutamine makes the protein a substrate for EC 2.5.1.58, the enzymes are relaxed in specificity for A1, but cannot act if A2 is aromatic, known targets of this enzyme include most g-subunits of heterotrimeric G proteins and Ras-related GTPases such as members of the Ras and Rac/Rho families); geranylgeranyl diphosphate + protein-cysteine = S-geranylgeranyl-protein + diphosphate (this enzyme, along with protein farnesyltransferase, EC 2.5.1.58 and protein geranylgeranyltransferase type II, EC 2.5.1.60, constitutes the protein prenyltransferase family of enzymes)
Natural substrates and products: geranylgeranyl diphosphate + protein-cysteine -> S-geranylgeranyl-protein + diphosphate
Substrates and products: geranylgeranyl diphosphate + protein-cysteine -> S-geranylgeranyl-protein + diphosphate (prenylation, substrates are Rho, Rac, most trimeric G protein gamma subunits); geranylgeranyl diphosphate + protein-cysteine -> S-geranylgeranyl-protein + diphosphate (enzyme requires that protein substrates contain a Cys residue fourth from the C terminus, protein substrate motif: Cys-aliphatic-aliphatic-X. X is Leu or Phe); geranylgeranyl diphosphate + protein-cysteine -> S-geranylgeranyl-protein + diphosphate (enzyme requires that protein substrates contain a Cys residue fourth from the C terminus, protein substrate motif: Cys-aliphatic-aliphatic-X)
Metals and ions: Cd2+ (the zinc in enzyme can be replaced by Cd2+); Mg2+ (no requirement); Zn2+ (A zinc metalloenzyme. The Zn2+ is required for peptide, but not for isoprenoid, substrate binding)
Subunits: heterodimer (alpha,beta, 1 * 48000 + 1 * 43000)
Molecular weight: 43000 Da (alpha,beta, 1 * 48000 + 1 * 43000); 48000 Da (alpha,beta, 1 * 48000 + 1 * 43000)

Yokoyama, K.; Gelb, M.H. Purification of a mammalian protein geranylgeranyltransferase. Formation and catalytic properties of an enzyme-geranylgeranyl pyrophosphate complex (1993), J. Biol. Chem., 268, 4055-4060.
Organisms: Bos taurus
Reaction and mechanism: geranylgeranyl diphosphate + protein-cysteine = S-geranylgeranyl-protein + diphosphate (enzyme and geranylgeranyl diphosphate produce a stable binary complex and the tightly bound geranylgeranyl diphosphate is transferred to a peptide acceptor, without the equilibration of enzyme-bound geranylgeranyl diphosphate with free geranylgeranyl diphosphate)
Natural substrates and products: geranylgeranyl diphosphate + protein-cysteine -> S-geranylgeranyl-protein + diphosphate
Substrates and products: farnesyl diphosphate + (biotin-CONH-(CH2)5-CO-)-NPFREKKFFCAI-Leu -> diphosphate + (biotin-CONH-(CH2)5-CO-)-NPFREKKFF-S-farnesyl-CAI-Leu (ECB-gamma6); geranylgeranyl diphosphate + (biotin-CONH-(CH2)5-CO-)-ALEPPETEPKRKCCIF -> diphosphate + (biotin-CONH-(CH2)5-CO-)-ALEPPETEPKRK-S-geranylgeranyl-CCIF (ECB-G25K, 42% activity in comparison of protein substrate motif: CAA-leucine); geranylgeranyl diphosphate + (biotin-CONH-(CH2)5-CO-)-GTPRASNRSCAIS -> diphosphate + (biotin-CONH-(CH2)5-CO-)-GTPRASNRS-S-geranylgeranyl-CAIS (ECB-laminB(S), 5% activity in comparison of protein substrate motif: CAA-leucine); geranylgeranyl diphosphate + (biotin-CONH-(CH2)5-CO-)-NPFREKKFFCAI-Leu -> diphosphate + (biotin-CONH-(CH2)5-CO-)-NPFREKKFF-S-geranylgeranyl-CAI-Leu (ECB-gamma6, preferred substrate); geranylgeranyl diphosphate + protein-cysteine -> S-geranylgeranyl-protein + diphosphate (enzyme requires that protein substrates contain a Cys residue fourth from the C terminus, protein substrate motif: Cys-aliphatic-aliphatic-X. X is Leu, Phe or Ser, preferred substrate: Leu); Ser-Ser-Cys-Ile-Leu-Leu + geranylgeranyl diphosphate -> diphosphate + Ser-Ser-S-geranylgeranyl-Cys-Ile-Leu-Leu
KM: 0.0002 mM for Ser-Ser-Cys-Ile-Leu-Leu (pH 7.4, 30°C)
Specific activity: 0.0059 µmol/min/mg
Source tissue: brain
Subunits: heterodimer (1 * 48000 + 1 * 40000)
Molecular weight: 40000 Da (1 * 48000 + 1 * 40000); 48000 Da (1 * 48000 + 1 * 40000)
Purification: peptide affinity chromatography of enzyme on SSCILL-Sepharose

Yokoyama, K.; McGeady, P.; Gelb, M.H. Mammalian protein geranylgeranyltransferase-I: Substrate specificity, kinetic mechanism, metal requirements, and affinity labeling (1995), Biochemistry, 34, 1344-1354.
Organisms: Bos taurus
Reaction and mechanism: geranylgeranyl diphosphate + protein-cysteine = S-geranylgeranyl-protein + diphosphate (random sequential mechanism); geranylgeranyl diphosphate + protein-cysteine = S-geranylgeranyl-protein + diphosphate (enzyme and geranylgeranyl diphosphate produce a stable binary complex and the tightly bound geranylgeranyl diphosphate is transferred to a peptide acceptor, without the equilibration of enzyme-bound geranylgeranyl diphosphate with free geranylgeranyl diphosphate); geranylgeranyl diphosphate + protein-cysteine = S-geranylgeranyl-protein + diphosphate (this enzyme, along with protein farnesyltransferase, EC 2.5.1.58 and protein geranylgeranyltransferase type II, EC 2.5.1.60, constitutes the protein prenyltransferase family of enzymes)
Natural substrates and products: geranylgeranyl diphosphate + protein-cysteine -> S-geranylgeranyl-protein + diphosphate (enzyme catalyses the transfer of the 20-carbon prenyl group from geranylgeranyl diphosphate to the cysteine residue near the C-termini of a variety of eukaryotic proteins)
Substrates and products: farnesyl diphosphate + (biotin-CONH-(CH2)5-CO-)-NPFREKKFFCAI-Leu -> diphosphate + (biotin-CONH-(CH2)5-CO-)-NPFREKKFF-S-farnesyl-CAI-Leu (biotin-gamma6); geranylgeranyl diphosphate + (biotin-CONH-(CH2)5-CO-)-ALEPPETEPKRKCCIF -> diphosphate + (biotin-CONH-(CH2)5-CO-)-ALEPPETEPKRK-S-geranylgeranyl-CCIF; geranylgeranyl diphosphate + (biotin-CONH-(CH2)5-CO-)-NPFREKKFFCAI-Leu -> diphosphate + (biotin-CONH-(CH2)5-CO-)-NPFREKKFF-S-geranylgeranyl-CAI-Leu (biotin-gamma6, preferred substrate); geranylgeranyl diphosphate + GST-CDC42 -> diphosphate + GST-S-geranylgeranyl-CDC42 (recombinant glutathione S-transferase fusion protein of CDC42Hs with a C-terminal Cys-Cys-Ile-Phe sequence); geranylgeranyl diphosphate + protein-cysteine -> S-geranylgeranyl-protein + diphosphate (enzyme requires that protein substrates contain a Cys residue fourth from the C terminus, protein substrate motif: Cys-aliphatic-aliphatic-X. X is Leu, Phe or Ser, preferred substrate: Leu); geranylgeranyl diphosphate + protein-cysteine -> S-geranylgeranyl-protein + diphosphate (enzyme requires that protein substrates contain a Cys residue fourth from the C terminus, protein substrate motif: Cys-aliphatic-aliphatic-X. X may be Leu, Phe, or Ser, with high concentrations of peptide substrates this specificity is lost)
Metals and ions: Cd2+ (the zinc in enzyme can be replaced by Cd2+); Cd2+ (80% of maximal activity in the presence of 0.5 mM alone); Mg2+ (20% of maximal activity in the presence of 0.5 mM alone); Mn2+ (60% of maximal activity in the presence of 0.5 mM alone); not: Co2+; metals not needed for complex formation between enzyme and geranylgeranyl diphosphate, but addition of prenyl acceptor only results in prenyl transfer in presence of Mg2+ and Zn2+; Zn2+ (required, but no activity in presence of Zn2+ alone, only when either 0.1 mM Mg2+, Mn2+ or Cd2+ is additionally present)
Inhibitors (-): 1-phosphono-(E,E,E)-geranylgeraniol (competitive to geranylgeranyl diphosphate, noncompetitive to GST-CDC42); NPFREKKFFCAIL (biotin-gamma6, substrate inhibition at high peptide concentration); PD-083176 (noncompetitive to geranylgeranyl diphosphate, competitive to GST-CDC42, modest inhibitor)
Ki: 0.00072 mM for 1-phosphono-(E,E,E)-geranylgeraniol (with respect to geranylgeranyl diphosphate); 0.00086 mM for 1-P-GGOH (with respect to GST-CDC42); 0.0082 mM for PD-083176 (with respect to GST-CDC42); 0.0087 mM for PD-083176 (with respect to geranylgeranyl diphosphate)
KM: comparison of Km of CAAX-substrates with X is Leu, Phe or Ser; 0.00027 mM for (biotin-CONH-(CH2)5-CO-)-NPFREKKFFCAI-Leu (pH 7.0, 30°C, prenyl donor: geranylgeranyl diphosphate); 0.0078 mM for (biotin-CONH-(CH2)5-CO-)-NPFREKKFFCAI-Leu (pH 7.0, 30°C, prenyl donor: farnesyl diphosphate); 0.016 mM for GST-CDC42 (pH 7.0, 30°C, prenyl donor: geranylgeranyl diphosphate); 0.025 mM for (biotin-CONH-(CH2)5-CO-)-NPFREKKFFCAI-Leu (pH 7.0, 30°C, prenyl donor: geranylgeranyl diphosphate)
kcat: comparison of kcat of CAAX-substrates with X is Leu, Phe or Ser; 0.0057 s-1 for GST-CDC42 (prenyl donor: geranylgeranyl diphosphate); 0.028 s-1 for (biotin-CONH-(CH2)5-CO-)-NPFREKKFFCAI-Leu (prenyl donor: geranylgeranyl diphosphate); 0.1 s-1 for (biotin-CONH-(CH2)5-CO-)-NPFREKKFFCAI-Leu (prenyl donor: farnesyl diphosphate); 0.12 s-1 for (biotin-CONH-(CH2)5-CO-)-NPFREKKFFCAI-Leu (prenyl donor: geranylgeranyl diphosphate)
Source tissue: brain

Zhang, F.L.; Moomaw, J.F.; Casey, P.J. Properties and kinetic mechanism of recombinant mammalian protein geranylgeranyltransferase type I (1994), J. Biol. Chem., 269, 23465-23470.
Organisms: Rattus norvegicus
Protein: enzyme produced in Sf9cells using baculovirus system
Reaction and mechanism: geranylgeranyl diphosphate + protein-cysteine = S-geranylgeranyl-protein + diphosphate (random sequential mechanism); geranylgeranyl diphosphate + protein-cysteine = S-geranylgeranyl-protein + diphosphate (this enzyme, along with protein farnesyltransferase, EC 2.5.1.58 and protein geranylgeranyltransferase type II, EC 2.5.1.60, constitutes the protein prenyltransferase family of enzymes)
Substrates and products: geranylgeranyl diphosphate + protein-cysteine -> S-geranylgeranyl-protein + diphosphate (prenylation, substrates are Rho, Rac, most trimeric G protein gamma subunits); geranylgeranyl diphosphate + protein-cysteine -> S-geranylgeranyl-protein + diphosphate (enzyme requires that protein substrates contain a Cys residue fourth from the C terminus, protein substrate motif: Cys-aliphatic-aliphatic-X. X is Leu, Phe or Ser, preferred substrate: Leu); geranylgeranyl diphosphate + protein-cysteine -> S-geranylgeranyl-protein + diphosphate (enzyme requires that protein substrates contain a Cys residue fourth from the C terminus, protein substrate motif: Cys-aliphatic-aliphatic-X); geranylgeranyl diphosphate + Ras-Cys-Val-Leu-Leu -> diphosphate + Ras-S-geranylgeranyl-Cys-Val-Leu-Leu
Metals and ions: Zn2+ (enzyme contains a single zinc atom)
Inhibitors (-): 3-aza-geranylgeranyl-diphosphate (competitive inhibitor with respect to geranylgeranyl diphosphate, non-competitive to Cys-Val-Phe-Leu); Cys-Val-Phe-Leu (noncompetitive inhibitor with respect to geranylgeranyl diphosphate, 50% inhibition at 0.0001 mM, competitive to Cys-Val-Phe-Leu); TKSer-Val-Ile-Leu inactive as competitor; Thr-Lys-Cys-Val-Ile-Leu (potent competitor, 50% inhibition at 0.001 mM); Thr-Lys-Cys-Val-Ile-Met (potent competitor, 50% inhibition at 0.008 mM)
Ki: 0.000015 mM for 3-aza-geranylgeranyl-diphosphate (with respect to geranylgeranyl diphosphate); 0.000022 mM for 3-aza-geranylgeranyl-diphosphate (with respect to Ras-Cys-Val-Leu-Leu); 0.00005 mM for Cys-Val-Phe-Leu (with respect to Ras-Cys-Val-Leu-Leu); 0.000065 mM for Cys-Val-Phe-Leu (with respect to geranylgeranyl diphosphate)
KM: 0.000003 mM for geranylgeranyl diphosphate (pH 7.7, 30°C); 0.0012 mM for Ras-Cys-Val-Leu-Leu (pH 7.7, 30°C)
kcat: 0.02 s-1 for geranylgeranyl diphosphate; 0.02 s-1 for Ras-Cys-Val-Leu-Leu
Specific activity: 0.007 µmol/min/mg
Cloning: coexpression of two subunits of enzyme by Sf9 cells infected with recombinant baculovirus
Purification: recombinant enzyme

Zhang, F.L.; Casey, P.J. Influence of metal ions on substrate binding and catalytic activity of mammalian protein geranylgeranyltransferase type-I (1996), Biochem. J., 320, 925-932.
Organisms: Rattus norvegicus
Reaction and mechanism: geranylgeranyl diphosphate + protein-cysteine = S-geranylgeranyl-protein + diphosphate (this enzyme, along with protein farnesyltransferase, EC 2.5.1.58 and protein geranylgeranyltransferase type II, EC 2.5.1.60, constitutes the protein prenyltransferase family of enzymes)
Natural substrates and products: geranylgeranyl diphosphate + protein-cysteine -> S-geranylgeranyl-protein + diphosphate
Metals and ions: Cd2+ (the zinc in enzyme can be replaced by Cd2+); Cd2+ (Cd-substituted enzyme has altered specificities with regard to utilization of both peptide and isoprenoid substrates); Mg2+ (no requirement); Zn2+ (A zinc metalloenzyme. The Zn2+ is required for peptide, but not for isoprenoid, substrate binding)

Zhang, F.L.; Kirschmeier, P.; Carr, D.; James, L.; Bond, R.W.; Wang, L.; Patton, R.; Windsor, W.T.; Syto, R.; Zhang, R.; Bishop, W.R. Characterization of Ha-Ras, N-Ras, Ki-Ras4A, and Ki-Ras4B as in vitro substrates for farnesyl protein transferase and geranylgeranyl protein transferase type I (1997), J. Biol. Chem., 272, 10232-10239.
Organisms: Homo sapiens
Protein: enzyme produced in Sf9cells using baculovirus system
Substrates and products: farnesyl diphosphate + Ki-Ras4B -> diphosphate + S-geranylgeranyl-Ki-Ras4B; geranylgeranyl diphosphate + Ki-Ras4A -> diphosphate + S-geranylgeranyl-Ki-Ras4A; geranylgeranyl diphosphate + N-Ras -> diphosphate + S-geranylgeranyl-N-Ras; geranylgeranyl diphosphate + protein-cysteine -> S-geranylgeranyl-protein + diphosphate (enzyme requires that protein substrates contain a Cys residue fourth from the C terminus, protein substrate motif: Cys-Leu); geranylgeranyl diphosphate + protein-cysteine -> S-geranylgeranyl-protein + diphosphate (enzyme requires that protein substrates contain a Cys residue fourth from the C terminus, protein substrate motif: Cys-aliphatic-aliphatic-X); geranylgeranyl diphosphate + Ras-Cys-Val-Leu-Leu -> diphosphate + Ras-S-geranylgeranyl-Cys-Val-Leu-Leu; geranylgeranyl diphosphate + S-geranylgeranyl-Ki-Ras4B -> diphosphate + S-geranylgeranyl-Ki-Ras4B (both the polylysine and the carboxy-terminal methionine are important for geranylgeranylation of this substrate); not: N-Ras
KM: 0.0009 mM for Ras-Cys-Val-Leu-Leu (pH 7.5, 37°C); 0.0021 mM for N-Ras (pH 7.5, 37°C); 0.0088 mM for Ki-Ras4A (pH 7.5, 37°C); 0.012 mM for Ki-Ras4B (pH 7.5, 37°C)
kcat: 0.0113 s-1 for N-Ras; 0.014 s-1 for Ras-Cys-Val-Leu-Leu; 0.0667 s-1 for Ki-Ras4A; 0.0767 s-1 for Ki-Ras4B
Purification: recombinant enzyme

Stirtan, W.G.; Poulter, C.D. Yeast protein geranylgeranyltransferase type-I: overproduction, purification, and characterization (1995), Arch. Biochem. Biophys., 321, 182-190.
Organisms: Saccharomyces cerevisiae
Reaction and mechanism: geranylgeranyl diphosphate + protein-cysteine = S-geranylgeranyl-protein + diphosphate (this enzyme, along with protein farnesyltransferase, EC 2.5.1.58 and protein geranylgeranyltransferase type II, EC 2.5.1.60, constitutes the protein prenyltransferase family of enzymes)
Natural substrates and products: geranylgeranyl diphosphate + protein-cysteine -> S-geranylgeranyl-protein + diphosphate
Substrates and products: geranylgeranyl diphosphate + dansyl-Cys-Ile-Ile-Leu -> diphosphate + dansyl-S-geranylgeranyl-Cys-Ile-Ile-Leu; geranylgeranyl diphosphate + dansyl-Gly-Cys-Ile-Ile-Leu -> dansyl-Gly-(S-geranylgeranyl)-Cys-Ile-Ile-Leu + diphosphate; geranylgeranyl diphosphate + protein-cysteine -> S-geranylgeranyl-protein + diphosphate (enzyme requires that protein substrates contain a Cys residue fourth from the C terminus, protein substrate motif: Cys-Leu); geranylgeranyl diphosphate + protein-cysteine -> S-geranylgeranyl-protein + diphosphate (prenylation, substrates are Rho, Rac, most trimeric G protein gamma subunits); geranylgeranyl diphosphate + protein-cysteine -> S-geranylgeranyl-protein + diphosphate (enzyme requires that protein substrates contain a Cys residue fourth from the C terminus, protein substrate motif: Cys-aliphatic-aliphatic-X)
Metals and ions: Mg2+ (requirement, optimal activity at 0.5 mM in presence of 0.1 mM Zn2+); Zn2+ (requirement, optimal activity of EDTA-treated enzyme at 0.01 mM in presence of 1 mM Mg2+)
KM: 0.001 mM for geranylgeranyl diphosphate (pH 7.5, 30°C); 0.0024 mM for dansyl-Gly-Cys-Ile-Ile-Leu (pH 7.5, 30°C)
Subunits: heterodimer (alpha,beta, 1 * 34000 + 1 * 42000)
Molecular weight: 34000 Da (alpha,beta, 1 * 34000 + 1 * 42000); 42000 Da (alpha,beta, 1 * 34000 + 1 * 42000)
pH optimum: 7.5
pH range: 7-8.5
Cloning: alpha-subunit encoded by RAM2 and beta-subunit encoded by CDC43 translationally coupled by overlapping the RAM-CDC43 stop-start codons and by locating a ribosome-binding site near the 3' end of RAM2, recombinant enzyme overproduced in Escherichia coli
Purification: recombinant enzyme

Stirtan, W.G.; Poulter, C.D. Yeast protein geranylgeranyltransferase type-I: steady-state kinetics and substrate binding (1997), Biochemistry, 36, 4552-4557.
Organisms: Saccharomyces cerevisiae
Reaction and mechanism: geranylgeranyl diphosphate + protein-cysteine = S-geranylgeranyl-protein + diphosphate (an ordered binding mechanism for enzyme where geranylgeranyl diphosphate adds before peptide); geranylgeranyl diphosphate + protein-cysteine = S-geranylgeranyl-protein + diphosphate (this enzyme, along with protein farnesyltransferase, EC 2.5.1.58 and protein geranylgeranyltransferase type II, EC 2.5.1.60, constitutes the protein prenyltransferase family of enzymes)
Natural substrates and products: geranylgeranyl diphosphate + protein-cysteine -> S-geranylgeranyl-protein + diphosphate
Substrates and products: geranylgeranyl diphosphate + dansyl-Gly-Cys-Ile-Ile-Leu -> dansyl-Gly-(S-geranylgeranyl)-Cys-Ile-Ile-Leu + diphosphate; geranylgeranyl diphosphate + protein-cysteine -> S-geranylgeranyl-protein + diphosphate (prenylation, substrates are Rho, Rac, most trimeric G protein gamma subunits); geranylgeranyl diphosphate + protein-cysteine -> S-geranylgeranyl-protein + diphosphate (enzyme requires that protein substrates contain a Cys residue fourth from the C terminus, protein substrate motif: Cys-aliphatic-aliphatic-X. X is Leu or Phe); geranylgeranyl diphosphate + protein-cysteine -> S-geranylgeranyl-protein + diphosphate (enzyme requires that protein substrates contain a Cys residue fourth from the C terminus, protein substrate motif: Cys-aliphatic-aliphatic-X)
Inhibitors (-): 1-phosphono-(E,E,E)-geranylgeraniol (competitive to geranylgeranyl diphosphate, potent substrate inhibition to dansyl-Gly-Cys-Ile-Ile-Leu); Cys-3-(aminomethyl)benzoic acid-Leu (noncompetitive to geranylgeranyl diphosphate, competitive to dansyl-Gly-Cys-Ile-Ile-Leu)
Ki: KI for varied concentrations of dansyl-Gly-Cys-Ile-Ile-Leu; 0.0002 mM for 1-phosphono-(E,E,E)-geranylgeraniol (with respect to geranylgeranyl diphosphate); 0.078 mM for Cys-3-(aminomethyl)benzoicacid-Leu (with respect to dansyl-Gly-Cys-Ile-Ile-Leu); 0.14 mM for Cys-3-(aminomethyl)benzoicacid-Leu (with respect to geranylgeranyl diphosphate)
KM: 0.00094 mM for geranylgeranyl diphosphate (pH 7.5, 30°C); 0.0018 mM for dansyl-Gly-Cys-Ile-Ile-Leu (pH 7.5, 30°C)
kcat: 0.34 s-1 for geranylgeranyl diphosphate
Cloning: alpha-subunit encoded by RAM2 and beta-subunit encoded by CDC43 translationally coupled by overlapping the RAM-CDC43 stop-start codons and by locating a ribosome-binding site near the 3' end of RAM2, recombinant enzyme overproduced in Escherichia coli

Kim, H.; Koo, S.H.; Choi, H.J.; Yang, C.H. Characterization of yeast geranylgeranyl transferase type I expressed in Escherichia coli (1996), Mol. Cell, 6, 602-608.
Organisms: Bos taurus, Saccharomyces cerevisiae
Natural substrates and products: geranylgeranyl diphosphate + protein-cysteine -> S-geranylgeranyl-protein + diphosphate [Saccharomyces cerevisiae, Bos taurus]
Substrates and products: geranylgeranyl diphosphate + protein-cysteine -> S-geranylgeranyl-protein + diphosphate (enzyme requires that protein substrates contain a Cys residue fourth from the C terminus, protein substrate motif: Cys-Leu) [Saccharomyces cerevisiae, Bos taurus]; geranylgeranyl diphosphate + protein-cysteine -> S-geranylgeranyl-protein + diphosphate (prenylation, substrates are Rho, Rac, most trimeric G protein gamma subunits) [Saccharomyces cerevisiae]; geranylgeranyl diphosphate + protein-cysteine -> S-geranylgeranyl-protein + diphosphate (enzyme requires that protein substrates contain a Cys residue fourth from the C terminus, protein substrate motif: Cys-aliphatic-aliphatic-X) [Saccharomyces cerevisiae, Bos taurus]; geranylgeranyl diphosphate + [glutathione S-transferase]-GCVKIKKCVIL -> diphosphate + ? [Saccharomyces cerevisiae, Bos taurus]
Metals and ions: Mg2+ (required, optimal activity of EDTA-treated enzyme at 0.5 mM, Mg2+ probably activates the diphosphate leaving group of enzyme, and is essential for transferring the bound peptide substrate) [Saccharomyces cerevisiae]; Zn2+ (enzyme contains tightly bound Zn2+ which is required for its catalytic activity) [Bos taurus]; Zn2+ (requirement, optimal activity of EDTA-treated enzyme at 0.01 mM in presence of 1 mM Mg2+) [Saccharomyces cerevisiae]
KM: 0.00001 mM for geranylgeranyl diphosphate (pH 7.5, 37°C) [Saccharomyces cerevisiae]; 0.00143 mM for [glutathione S-transferase]-GCVKIKKCVIL (pH 7.5, 37°C) [Saccharomyces cerevisiae]
pH optimum: 6.9-7.3 [Saccharomyces cerevisiae]
pH stability: 8.6 (at pH 8.6 no enzyme activity is detected) [Saccharomyces cerevisiae]
Organic solvents: no enzyme activity in the presence of EDTA [Saccharomyces cerevisiae]
Cloning: alpha-subunit encoded by RAM2 cloned to the pFC vector, which has an chloroamphenicol resistance gene and beta-subunit encoded by CAL1 cloned to the pFlag vector, which has an ampicillin resistance gene, these two recombinant enzymes are cotransformed and expressed in Escherichia coli [Saccharomyces cerevisiae]
Purification: recombinant enzyme [Saccharomyces cerevisiae]

Kim, H.; Yang, C.H. Active site determination of yeast geranylgeranyl protein transferase type I expressed in Escherichia coli (1999), Eur. J. Biochem., 265, 105-111.
Organisms: Saccharomyces cerevisiae
Reaction and mechanism: geranylgeranyl diphosphate + protein-cysteine = S-geranylgeranyl-protein + diphosphate (catalyses the formation of a thioether linkage between the C-1 atom of the geranylgeranyl group and a cysteine residue fourth from the C-terminus of the protein, these protein acceptors have the C-terminal sequence CA1A2X, where the terminal residue, X, is preferably leucine, but serine, methionine, alanine or glutamine makes the protein a substrate for EC 2.5.1.58, the enzymes are relaxed in specificity for A1, but cannot act if A2 is aromatic, known targets of this enzyme include most g-subunits of heterotrimeric G proteins and Ras-related GTPases such as members of the Ras and Rac/Rho families); geranylgeranyl diphosphate + protein-cysteine = S-geranylgeranyl-protein + diphosphate (this enzyme, along with protein farnesyltransferase, EC 2.5.1.58 and protein geranylgeranyltransferase type II, EC 2.5.1.60, constitutes the protein prenyltransferase family of enzymes)
Natural substrates and products: geranylgeranyl diphosphate + protein-cysteine -> S-geranylgeranyl-protein + diphosphate
Substrates and products: geranylgeranyl diphosphate + protein-cysteine -> S-geranylgeranyl-protein + diphosphate (enzyme requires that protein substrates contain a Cys residue fourth from the C terminus, protein substrate motif: Cys-Leu); geranylgeranyl diphosphate + protein-cysteine -> S-geranylgeranyl-protein + diphosphate (prenylation, substrates are Rho, Rac, most trimeric G protein gamma subunits); geranylgeranyl diphosphate + protein-cysteine -> S-geranylgeranyl-protein + diphosphate (enzyme requires that protein substrates contain a Cys residue fourth from the C terminus, protein substrate motif: Cys-aliphatic-aliphatic-X)
Inhibitors (-): diethyl dicarbonate (80% loss of activity at 5 mM); Phenylglyoxal (80% loss of activity, inactivation of inhibition in the presence of geranylgeranyl diphosphate)
KM: comparison of Km of wild-type and mutant enzyme
kcat: comparison of kcat of wild-type and mutant enzyme
Post-translational modification: side-chain modification (chemical modification with phenylglyoxal of arginine residue: 80% loss of activity in 30 min, chemical modification with diethyl dicarbonate of histidine residue: 80% loss of activity at 5 mM)
Variants: D140N (alpha-subunit, increased Km); H145D (alpha-subunit, increased Km); H216D (beta-subunit, KM of geranylgeranyl diphosphate increased 12fold); comparison of substrate specificity, using GST-CAIL and geranylgeranyl diphosphate: best substrate of wild-type enzyme, using GST-CVIM and geranylgeranyl diphosphate: best substrate of mutant beta H216D, using GST-CAIL and farnesyl diphosphate: best substrate of mutant betaR166I; seven different mutations in CAL1/CDC43 gene: cal1-1 and cdc43-2 to cdc43-7, all of mutants possess reduced activity and none show temperature-sensitive enzymatic activities, but all of them show temperature-sensitive growth phenotypes; N282A (alpha-subunit, increased Km); R166I (beta-subunit, KM of geranylgeranyl diphosphate increased 29fold, no forming of geranygeranyl diphosphate)
Cloning: alpha-subunit encoded by RAM2 cloned to the pFC vector, which has an chloroamphenicol resistance gene and beta-subunit encoded by CAL1 cloned to the pFlag vector, which has an ampicillin resistance gene, these two recombinant enzymes are cotransformed and expressed in Escherichia coli
Purification: recombinant wild-type and mutant enzymes

Ohya, Y.; Caplin, B.E.; Qadota, H.; Tibbetts, M.F.; Anraku, Y.; Pringle, J.R.; Marshall, M.S. Mutational analysis of the beta-subunit of yeast geranylgeranyl transferase I (1996), Mol. Gen. Genet., 252, 1-10.
Organisms: Saccharomyces cerevisiae
Protein: strains YOT433-2C, YOT434-2B, YOT435-1A, YOT436-3C, YOT437-2C
Natural substrates and products: geranylgeranyl diphosphate + protein-cysteine -> S-geranylgeranyl-protein + diphosphate (this prenylation is necessary for many proteins to interact with membrane localized at proper intracellular sites); geranylgeranyl diphosphate + protein-cysteine -> S-geranylgeranyl-protein + diphosphate (yeast enzyme is essential for yeast cell growth)
Substrates and products: geranylgeranyl diphosphate + protein-cysteine -> S-geranylgeranyl-protein + diphosphate (prenylation, substrates are Rho, Rac, most trimeric G protein gamma subunits)
Variants: cal1-1 mutation preferentially affects Rho1p geranylgeranylation, and it can be suppressed by Rho1p overexpression, the cdc43-5 mutation in the same gene causes accumulation of Cdc42p in soluble form and can be suppressed by Cdc42p overproduction; seven different mutations in CAL1/CDC43 gene: cal1-1 and cdc43-2 to cdc43-7, all of mutants possess reduced activity and none show temperature-sensitive enzymatic activities, but all of them show temperature-sensitive growth phenotypes
Cloning: wild-type and mutant enzymes expressed in Escherichia coli
Purification: recombinant wild-type and mutant enzymes

Boutin, J.A.; Marande, W.; Goussard, M.; Loynel, A.; Canet, E.; Fauchere, J.L. Chromatographic assay and peptide substrate characterization of partially purified farnesyl- and geranylgeranyltransferases from rat brain cytosol (1998), Arch. Biochem. Biophys., 354, 83-94.
Organisms: Rattus norvegicus
Reaction and mechanism: geranylgeranyl diphosphate + protein-cysteine = S-geranylgeranyl-protein + diphosphate (this enzyme, along with protein farnesyltransferase, EC 2.5.1.58 and protein geranylgeranyltransferase type II, EC 2.5.1.60, constitutes the protein prenyltransferase family of enzymes)
Substrates and products: geranylgeranyl diphosphate + Arg-Arg-Cys-Val-Leu-Leu -> diphosphate + Arg-Arg-S-geranylgeranyl-Cys-Val-Leu-Leu; geranylgeranyl diphosphate + Leu-Pro-Cys-Val-Val-Met -> diphosphate + Leu-Pro-S-geranylgeranyl-Cys-Val-Val-Met; geranylgeranyl diphosphate + Lys-Lys-Cys-Ile-Ile-Met -> diphosphate + Lys-Lys-S-geranylgeranyl-Cys-Ile-Ile-Met; geranylgeranyl diphosphate + Lys-Pro-Cys-Val-Val-Met -> Lys-Pro-(S-geranylgeranyl)-Cys-Val-Val-Met + diphosphate; geranylgeranyl diphosphate + Phe-Phe-Cys-Ala-Ile-Leu -> diphosphate + Phe-Phe-S-geranylgeranyl-Cys-Ala-Ile-Leu; geranylgeranyl diphosphate + protein-cysteine -> S-geranylgeranyl-protein + diphosphate (enzyme requires that protein substrates contain a Cys residue fourth from the C terminus, protein substrate motif: Cys-aliphatic-aliphatic-X); some of the 18 analysed hexapeptides effieciently farnsylated by enzyme
KM: comparison of Km of 18 hexapeptides as potential substrates of the farnesyltransferase and geranylgeranyl transferaseI, recognition of overlapping sequences by farnesyltransferase and geranylgeranyltransferaseI; 0.00002 mM for Arg-Arg-Cys-Val-Leu-Leu (pH 7.6, 30°C); 0.00013 mM for Lys-Lys-Cys-Ile-Ile-Met (pH 7.6, 30°C); 0.002 mM for Lys-Pro-Cys-Val-Val-Met (pH 7.6, 30°C); 0.002 mM for Phe-Phe-Cys-Ala-Ile-Leu (pH 7.6, 30°C)
Localisation: cytosol
Source tissue: brain
Purification: partial
Application: medicine (S-prenylated enzymes are interesting targets for noncytotoxic anticancer agents)

Arellano, M.; Coll, P.M.; Yang, W.; Duran, A.; Tamanol, F.; Perez, P. Characterization of the geranylgeranyl transferase type I from Schizosaccharomyces pombe (1998), Mol. Microbiol., 29, 1357-1367.
Organisms: Schizosaccharomyces pombe
Reaction and mechanism: geranylgeranyl diphosphate + protein-cysteine = S-geranylgeranyl-protein + diphosphate (this enzyme, along with protein farnesyltransferase, EC 2.5.1.58 and protein geranylgeranyltransferase type II, EC 2.5.1.60, constitutes the protein prenyltransferase family of enzymes)
Natural substrates and products: geranylgeranyl diphosphate + protein-cysteine -> S-geranylgeranyl-protein + diphosphate (this prenylation is necessary for many proteins to interact with membrane localized at proper intracellular sites)
Substrates and products: geranylgeranyl diphosphate + protein-cysteine -> S-geranylgeranyl-protein + diphosphate (enzyme requires that protein substrates contain a Cys residue fourth from the C terminus, protein substrate motif: Cys-aliphatic-aliphatic-X); requires geranylgeranylation of rho1p for the correct function of enzyme
Variants: Cwg2-1 mutant has a defect in the actin organization, this mutant is identified as a single nucleotide change causing an A202T substitution in a residue conserved among the beta-subunit of enzyme, the deletion of cwg2 causes cell death
Cloning: identification of the cwp1+ gene, which encodes the alpha-subunit of enzyme, coexpression of cwp1p and cwg2p, beta-subunit, in Escherichia coli